Pathway figure: Inflammation, Extracellular Matrix Remodeling, and Proteostasis in Tumor Microenvironment
Paper: Inflammation, Extracellular Matrix Remodeling, and Proteostasis in Tumor Microenvironment. Marina Marozzi, et al. Int J Mol Sci. 2021 Aug;22(15):8102. PMC8346982, F2
Candidate Homo sapiens genes, from OCR of the figure and alias matching: HYAL2, CD44, HYAL1, HAS3, HAS2, HAS2-AS1, TGFBR1, CTNNB1

Caption: Overview of HA metabolism and interaction with membrane receptors. Synthesis of HA by HAS2, the main synthetic enzyme in cancer cells, is increased by inflammatory agents, such as TNFα, via the NF-κB signaling pathway. Induction of HAS2 also occurs due to various growth factors and the secreted protein c10orf118 in a not yet fully described mechanism. Pharmacological agents, such as 4-MU, inhibit HA synthesis and downregulate HAS2. A binding to HYAL2 and CD44 and endocytosis lead to the degradation of HMWHA; HYAL2 cuts HMWHA into fragments (LMWHA) at the plasma membrane which, in turn, are internalized into the cell via endocytosis and further degraded by HYAL1 in lysosomes. The produced sugars, GlcNAc and GlcA, may be recycled in cell energy metabolism, i.e., glycolysis, or control HAS2-AS1 expression via NF-κB. HAS2-AS1 is also regulated by hypoxia via HIF-1α. Tumor cells are secreted in tumor microenvironment extracellular vesicles that contain HA, HAS3, and CD44 that can be captured by target cells. The HA of the tumor microenvironment can bind to different cell membrane receptors. The HA–TLR-4 complex signals the NF-κB pathway, supporting cell proliferation, whereas HA-CD44 and HA-RHAMM interact with either TGFβRI and PDGFR, promoting EMT and cell survival and metastasis.
